Figure describes the process by which AVB3 mediates prostate cancer cell metastasis
Role of αVβ3 in Prostate Cancer: Metastasis Initiator and Important Therapeutic Target. Lin Tang, et al. Onco Targets Ther. 2020;13:7411-7422. PMC7395689, F1

The figure describes the process by which αVβ3 mediates prostate cancer cell metastasis. Macroscopically, after cancer cells destroy the ECM and leave their primary site, cancer cells depend on αVβ3, which destroys vascular endothelial cells, to enter blood vessels. In blood vessels, tumor cells under the protection of BSP escape the attack of the immune system and then pass through the blood vessels to reach the metastatic site. Here, bone tissue is used as an example. Under the induction of VEGF, cancer cells recognize SPARC and HA and interact with them on the surface of bone with the help of αVβ3; at the same time, VEGF induces neovascularization to supply blood to the cell mass system. At the microscopic level, IL-8, IGF-I, CCN2 and other ligands activate different signaling pathways to promote the expression of αVβ3 in cancer cells. In addition, CCN2 transmits signals into the cell through αVβ3 to increase the acetylation of the transcription factor RUNX2, and RUNX2 promotes RANKL expression in tumor cells; these tumor cells then secrete RANKL to induce osteoblast differentiation into osteoclasts, and osteoclast-mediated bone tissue remodeling can expose HA and SPARC on the bone surface. BKCa and CXCL16 promote the aggregation and activation of αVβ3 and trigger the activation of downstream FAK. In addition to enhancing the activity of the ERK or PI3K pathway, activated FAK triggers cytoskeletal protein remodeling with the help of adaptor proteins, further enhancing tumor cell invasion ability. Cell information: The PC-3 cell line was initiated from the bone metastasis of a grade IV prostatic adenocarcinoma from a 62-year-old Caucasian male; DU145 was initiated from a 69-year-old Caucasian male with brain metastasis of prostatic adenocarcinoma; LNCAP was isolated from the left supraclavicular lymph node of a 50-year-old prostate cancer patient. LNCAP is sensitive to hormones; C4-2B is a subtype derived from the LNCAP cell line.Abbreviations: BSP, bone sialoprotein; VEGF, vascular endothelial growth factor; HA, hydroxyapatite; SPARC, osteonectin; FAK, focal adhesion kinase; IGF-I, insulin-like growth factor; IL-8, interleukin8; OPN, osteopontin; MMP (2 or 9), matrix metalloproteinase (2 or 9); CCN2, connective tissue growth factor; CCL2, chemokines2; CXCL16, chemokines16; P, phosphorylated; AC, acetylated.

Candidate Homo sapiens genes, from OCR of the figure and alias matching: SPARC, CCN2, CCL2, CXCL16, SRC, SAMD5, RUNX2, MTOR
Candidate Mus musculus genes, from OCR of the figure and alias matching: Bsp, Sparc, Ccn2, Ccl2, Cxcl16, Src, ac, Samd5, Runx2, Mtor
